Data on one enzyme class from the literature (BRENDA)

Natural substrates and products:
- tartronate semialdehyde + NAD(P)H -> (R)-glycerate + NAD(P)+; Cupriavidus oxalaticus, Cupriavidus oxalaticus OX1, Pseudomonas putida [Dijkhuizen 1978, Kohn 1968, Kornberg 1966, Gotto 1961]
- tartronate semialdehyde + NAD(P)H <=> (R)-glycerate + NAD(P)+; Hyphomicrobium sp. [Van der Drift 1983]
- tartronate semialdehyde + NADH -> (R)-glycerate + NAD+ (as cofactor in the final stage of D-glycerate biosynthesis); Salmonella enterica subsp. enterica serovar Typhimurium [Osipiuk 2009]

Substrates and products:
- poor activity towards 6-phosphogluconic acid, beta-hydroxybutyric acid and D-threonine; Ustilago maydis [Liu 2011]
- (R)-beta-hydroxybutyrate + NAD+ -> ?; Haemophilus influenzae [Ijau 2000]
- (R)-glycerate + NAD(P)+ -> tartronate semialdehyde + NAD(P)H; Haemophilus influenzae, Escherichia coli [Njau 2001]
- (R)-glycerate + NAD(P)+ <=> tartronate semialdehyde + NAD(P)H; Hyphomicrobium sp., Haemophilus influenzae, Escherichia coli [Van der Drift 1983, Ijau 2000]
- 2-hydroxy-3-oxopropanoate + NADH + H+ -> D-glycerate + NAD+; Ustilago maydis [Liu 2011]
- D-glycerate + NADP+ -> 2-hydroxy-3-oxopropanoate + NADPH + H+ (enzyme shows strong specificity and enantioselectivity for D-glycerate); Ustilago maydis [Liu 2011]
- D-threonine + NAD+ -> ?; Haemophilus influenzae [Ijau 2000]
- hydroxypyruvate + NAD(P)H + H+ <=> glycerate + NAD(P)+; Pseudomonas putida [Kohn 1968, Kornberg 1966, Gotto 1961]
- L-glycerate + NAD+ <=> ?; Escherichia coli [Ijau 2000]
- L-glycerate + NADP+ -> 2-hydroxy-3-oxopropanoate + NADPH + H+ (enzyme shows strong specificity and enantioselectivity for D-glycerate); Ustilago maydis [Liu 2011]
- malonic semialdehyde + NADH -> 3-hydroxypropanoate + NAD+; Pseudomonas putida [Kornberg 1966, Gotto 1961]
- mesoxalic semialdehyde + NADH -> hydroxypyruvate + NAD+; Pseudomonas putida [Kornberg 1966, Gotto 1961]
- tartronate semialdehyde + NAD(P)H -> (R)-glycerate + NAD(P)+; Haemophilus influenzae, Escherichia coli [Njau 2001]
- tartronate semialdehyde + NAD(P)H <=> (R)-glycerate + NAD(P)+; Haemophilus influenzae, Escherichia coli [Ijau 2000]
- tartronate semialdehyde + NAD(P)H <=> (R)-glycerate + NAD(P)+ (NADH 3 times more effective than NADPH); Hyphomicrobium sp. [Van der Drift 1983]
- tartronate semialdehyde + NADH + H+ -> (R)-glycerate + NAD+; Salmonella enterica subsp. enterica serovar Typhimurium [Osipiuk 2009]

Cofactors:
- NAD+; Cupriavidus oxalaticus, Hyphomicrobium sp., Pseudomonas putida [Dijkhuizen 1978, Van der Drift 1983, Kohn 1968, Kornberg 1966, Gotto 1961]
- NAD+ (about 75% of the activity with NADP+); Ustilago maydis [Liu 2011]
- NADH; Cupriavidus oxalaticus, Pseudomonas putida, Salmonella enterica subsp. enterica serovar Typhimurium [Dijkhuizen 1978, Kohn 1968, Kornberg 1966, Gotto 1961, Osipiuk 2009]
- NADH (3times more effective than NADPH); Hyphomicrobium sp. [Van der Drift 1983]
- NADP+; Cupriavidus oxalaticus, Hyphomicrobium sp., Pseudomonas putida [Dijkhuizen 1978, Van der Drift 1983, Kohn 1968, Kornberg 1966, Gotto 1961]
- NADP+ (preferred over NAD+); Ustilago maydis [Liu 2011]
- NADPH; Cupriavidus oxalaticus, Hyphomicrobium sp., Pseudomonas putida [Dijkhuizen 1978, Van der Drift 1983, Kohn 1968, Kornberg 1966, Gotto 1961]

Inhibitors (-):
- 2,4,6-Trinitrobenzene sulfonate; Escherichia coli, Haemophilus influenzae [Njau 2001]
- beta-Mercaptopyruvate; Pseudomonas putida [Kohn 1968]
- Dihydroxyfumarate; Pseudomonas putida [Kohn 1968]
- EDTA (severe inhibition); Ustilago maydis [Liu 2011]
- fluoroacetate; Pseudomonas putida [Kornberg 1966, Gotto 1961]
- glycolate; Hyphomicrobium sp., Pseudomonas putida [Van der Drift 1983, Kohn 1968, Kornberg 1966, Gotto 1961]
- glyoxylate; Hyphomicrobium sp., Pseudomonas putida [Van der Drift 1983, Kornberg 1966, Gotto 1961]
- malonic semialdehyde; Pseudomonas putida [Kohn 1968]
- Succinic semialdehyde; Pseudomonas putida [Kohn 1968]

KM:
- 0.00019 mM for 2-hydroxy-3-oxopropanoate (pH 8.5, 40°C); Ustilago maydis [Liu 2011]
- 0.0003 mM for NADP+ (pH 8.5, 40°C); Ustilago maydis [Liu 2011]
- 0.0143 mM for NADH (pH 8.5, 40°C); Ustilago maydis [Liu 2011]
- 0.0177 mM for D-glycerate (pH 8.5, 40°C); Ustilago maydis [Liu 2011]
- 0.02-0.027 mM for NADH; Pseudomonas putida [Kohn 1968, Kornberg 1966, Gotto 1961]
- 0.036-0.05 mM for NADPH; Pseudomonas putida [Kohn 1968, Kornberg 1966, Gotto 1961]
- 0.04 mM for NAD+; Pseudomonas putida [Kohn 1968]
- 0.048 mM for (R)-beta-hydroxybutyrate; Haemophilus influenzae [Ijau 2000]
- 0.05-0.4 mM for D-glycerate; Pseudomonas putida [Kohn 1968, Kornberg 1966, Gotto 1961]
- 0.05-0.4 mM for tartronate semialdehyde; Hyphomicrobium sp., Pseudomonas putida [Van der Drift 1983, Kohn 1968, Kornberg 1966, Gotto 1961]
- 0.06 mM for D-threonine; Haemophilus influenzae [Ijau 2000]
- 0.123 mM for L-Glycerate (pH 8.5, 40°C); Ustilago maydis [Liu 2011]
- 0.2 mM for malonic semialdehyde; Pseudomonas putida [Gotto 1961]
- 0.28 mM for D-glycerate; Escherichia coli [Ijau 2000]
- 3.7 mM for D-glycerate; Haemophilus influenzae [Ijau 2000]
- 4.2 mM for L-Glycerate; Escherichia coli [Ijau 2000]

kcat:
- 243 s-1 for NADH; Pseudomonas putida [Kornberg 1966, Gotto 1961]

Specific activity:
- 160 µmol/min/mg; Pseudomonas putida [Kornberg 1966, Gotto 1961]
- 50 µmol/min/mg; Pseudomonas putida [Kohn 1968]

Function:
- physiological function (over-expression of the gene results in improved glycerol assimilation. Glycolipid accumulation is reduced by 45.2% in the knockout mutant whereas over-expression of the gene increases it by 40.4%); Ustilago maydis [Liu 2011]

Subunits:
- dimer (2 * 40000, SDS-PAGE, 2 * 41000, calculated, recombinant protein); Ustilago maydis [Liu 2011]
- tetramer (4 * 26000, sedimentation velocity after treatment with guanidine hydrochloride and mercaptoethanol, amino acid analysis); Pseudomonas putida [Kohn 1968]

Molecular weight:
- 104000 Da (sedimentation velocity); Pseudomonas putida [Kohn 1968]
- 26000 Da (4 * 26000, sedimentation velocity after treatment with guanidine hydrochloride and mercaptoethanol, amino acid analysis); Pseudomonas putida [Kohn 1968]
- 40000 Da (2 * 40000, SDS-PAGE, 2 * 41000, calculated, recombinant protein); Ustilago maydis [Liu 2011]
- 41000 Da (2 * 40000, SDS-PAGE, 2 * 41000, calculated, recombinant protein); Ustilago maydis [Liu 2011]
- 85000 Da (gel filtration); Ustilago maydis [Liu 2011]
- 91000 Da (sedimentation equilibrium); Pseudomonas putida [Kornberg 1966, Gotto 1961]

pH optimum:
- 6; Pseudomonas putida [Kohn 1968]
- 6.2-8.7; Pseudomonas putida [Kornberg 1966, Gotto 1961]
- 7.1; Hyphomicrobium sp. [Van der Drift 1983]
- 8.5; Ustilago maydis [Liu 2011]

Temperature optimum:
- 40 °C; Ustilago maydis [Liu 2011]

pH stability:
- 6.5 (rapidly precipitates below); Ustilago maydis [Liu 2011]
- 7 (phosphate buffer, pH 7.0, improved solubility); Ustilago maydis [Liu 2011]
- 8 (Tris-HCl, highly unstable, precipitates during storage); Ustilago maydis [Liu 2011]

Storage:
- 2°C, suspension in ammonium sulfate, pH 7.5, 10% loss in 1 month; Pseudomonas putida [Kornberg 1966, Gotto 1961]
- 4°C, phosphate buffer, pH 7.0, improved solubility; Ustilago maydis [Liu 2011]
- 4°C, Tris-HCl, pH 8.0, highly unstable, precipitates during storage; Ustilago maydis [Liu 2011]

Crystal structure:
- enzyme with L-tartrate bound to the active site, sitting drop vapour diffusion method, mixing of 0.0005 ml of the protein solution, containing 107 mg/ml protein in in 10 mM HEPES pH 8.0, 200 mM NaCl, with 0.0005 ml of 0.1 M imidazole buffer pH 8.0, 1 M potassium/sodium L-tartrate and 0.2 M sodium chloride, and equilibrated at 16°C over 0.135 ml of this solution, overnight, X-ray diffraction structure determination and analysis at 1.65 A resolution, the single-wavelength anomalous diffraction method; Salmonella enterica subsp. enterica serovar Typhimurium [Osipiuk 2009]

Cloning:
- expression in Escherichia coli; Ustilago maydis [Liu 2011]
- gene garR, expression of the His6-tagged enzyme in Escherichia coli strain BL21; Salmonella enterica subsp. enterica serovar Typhimurium [Osipiuk 2009]
- overexpression in Escherichia coli; Haemophilus influenzae, Escherichia coli [Ijau 2000, Njau 2001]

Purification:
- of recombinant protein; Haemophilus influenzae, Escherichia coli [Ijau 2000]
- recombinant His6-tagged GarR from Escherichia coli strain BL21, the tag is removed by TEV protease, purification by nickel affinity chromatography; Salmonella enterica subsp. enterica serovar Typhimurium [Osipiuk 2009]

Enzyme: EC 1.1.1.60: 2-hydroxy-3-oxopropionate reductase.
Synonyms: beta-hydroxyacid dehydrogenase, GarR, More, tartronate semialdehyde reductase, TSAR, TSR, TSR1, UM02592
BRENDA pathways: alanine metabolism; degradation of sugar acids; serine metabolism
KEGG pathways: Biosynthesis of secondary metabolites; Glycine, serine and threonine metabolism; Glyoxylate and dicarboxylate metabolism; Methane metabolism; Microbial metabolism in diverse environments; Propanoate metabolism; beta-Alanine metabolism
MetaCyc pathways: D-galactarate degradation I; D-glucarate degradation I; L-serine biosynthesis II; acrylate degradation I; beta-alanine biosynthesis II; formaldehyde assimilation I (serine pathway); glycolate and glyoxylate degradation I; photorespiration I; photorespiration II; photorespiration III; propanoyl-CoA degradation II
Protein:
- Hyphomicrobium sp., Pseudomonas putida, Escherichia coli, Haemophilus influenzae [Van der Drift 1983, Kohn 1968, Kornberg 1966, Gotto 1961, Ijau 2000, Njau 2001]
- OX1; Cupriavidus oxalaticus, Cupriavidus oxalaticus OX1 [Dijkhuizen 1978]
- gene garR; Salmonella enterica subsp. enterica serovar Typhimurium [Osipiuk 2009]
- garR (Q8ZLV8); Salmonella enterica subsp. enterica serovar Typhimurium [Hoover 2013]
- UMAG_02592 (A0A0D1DYW4) (putative); Ustilago maydis [Liu 2011]
Names used:
- the enzyme belongs to family of structurally and mechanically related beta-hydroxyacid dehydrogenases, COG2084; Salmonella enterica subsp. enterica serovar Typhimurium [Osipiuk 2009]
- beta-hydroxyacid dehydrogenase; Haemophilus influenzae, Escherichia coli [Ijau 2000]
- GarR; Salmonella enterica subsp. enterica serovar Typhimurium [Osipiuk 2009]
- tartronate semialdehyde reductase; Salmonella enterica subsp. enterica serovar Typhimurium [Osipiuk 2009, Hoover 2013]
- TSAR; Salmonella enterica subsp. enterica serovar Typhimurium [Hoover 2013]
- TSR; Salmonella enterica subsp. enterica serovar Typhimurium [Osipiuk 2009]
- TSR1; Ustilago maydis [Liu 2011]
- UM02592; Ustilago maydis [Liu 2011]

References:
[Dijkhuizen 1978] Dijkhuizen, L.; Knight, M.; Harder, W. Metabolic regulation in Pseudomonas oxalaticus OX1. Autotrophic and heterotrophic growth on mixed substrates (1978), Arch. Microbiol., 116, 77-83.
[Van der Drift 1983] Van der Drift, C.; de Windt, F.E. Glyoxylate conversion by Hyphomicrobium species grown on allantoin as nitrogen source (1983), Antonie van Leeuwenhoek, 49, 167-172.
[Kohn 1968] Kohn, L. Tartaric acid metabolism. 8. Crystalline tartronic semialdehyde reductase (1968), J. Biol. Chem., 243, 4426-4433.
[Kornberg 1966] Kornberg, H.L.; Gotto, A.M. Tartronic semialdehyde reductase (crystalline) (1966), Methods Enzymol., 9, 240-247.
[Gotto 1961] Gotto, A.M.; Kornberg, H.L. The metabolism of C2 compounds in micro-organisms (1961), Biochem. J., 81, 273-284.
[Ijau 2000] Ijau, R.K.; Herndon, C.A.; Hawes, J.W. Novel beta-hydroxyacid dehydrogenases in Escherichia coli and Haemophilus infuenzae (2000), J. Biol. Chem., 275, 38780-38786.
[Njau 2001] Njau, R.K.; Herndon, C.A.; Hawes, J.W. New developments in our understanding of the beta-hydroxyacid dehydrogenases (2001), Chem. Biol. Interact., 130-132, 785-791.
[Osipiuk 2009] Osipiuk, J.; Zhou, M.; Moy, S.; Collart, F.; Joachimiak, A. X-ray crystal structure of GarR - tartronate semialdehyde reductase from Salmonella typhimurium (2009), J. Struct. Funct. Genomics, 10, 249-253.
[Liu 2011] Liu, Y.; Koh, C.; Sun, L.; Ji, L. Tartronate semialdehyde reductase defines a novel rate-limiting step in assimilation and bioconversion of glycerol in Ustilago maydis (2011), PLoS ONE, 6, e16438.
[Hoover 2013] Hoover, G.J.; Jorgensen, R.; Rochon, A.; Bajwa, V.S.; Merrill, A.R.; Shelp, B.J. Identification of catalytically important amino acid residues for enzymatic reduction of glyoxylate in plants (2013), Biochim. Biophys. Acta, 1834, 2663-2671.